Transport of unknown mechanism in Clostridioides difficile 630
Subsystem of iCN900, a genome-scale metabolic model of Clostridioides difficile 630. It holds 39 reactions and 23 genes.

reaction | equation | compartment | EC | gene rule | PMID
AKGt | 2-Oxoglutarate [extracellular space] ⇌ 2-Oxoglutarate [cytosol] | several | - | - | -
MEVRt | (R)-mevalonate [extracellular space] ⇌ (R)-mevalonate [cytosol] | several | - | - | -
XYLt: D xylose reversible transport | D-Xylose [extracellular space] → D-Xylose [cytosol] | several | - | (xynA [CD630_30670] and xynB [CD630_30680] and xynC [CD630_30700] and xynD [CD630_30690]) or CD630_00340 | -
IBUTt | Isobutyric acid [cytosol] → Isobutyric acid [extracellular space] | several | - | - | -
FE2t: Iron  II  transport | Fe2+ [extracellular space] → Fe2+ [cytosol] | several | - | feoA1 [CD630_14780] or feoA2 [CD630_15180] or feoA4 [CD630_32730] or feoB1 [CD630_14790] or feoB [CD630_15170] or feoB2 [CD630_32740] or feoA [CD630_14770] or CD630_09020 or CD630_18310 or CD630_21220 or CD630_28320 or CD630_32700 or CD630_35200 | -
IVALt | Isovalerate [cytosol] → Isovalerate [extracellular space] | several | - | - | -
DHPt | 4,5-dihydroxy-2,3-pentanedione [cytosol] → 4,5-dihydroxy-2,3-pentanedione [extracellular space] | several | - | - | -
Ht: Proton diffusion | H+ [extracellular space] → H+ [cytosol] | several | - | - | -
DH23t | 2,3-Dihydroxybenzoate [cytosol] + H+ [cytosol] → 2,3-dihydroxybenzoate [extracellular space] | several | - | - | -
HAMt | Hydroxylamine [extracellular space] → Hydroxylamine [cytosol] | several | - | - | -
GTHOXti: Oxidized glutathione irreversible uniport | Oxidized glutathione [extracellular space] ⇌ Oxidized glutathione [cytosol] | several | - | - | -
GTHRDt2: Glutathione transport | Reduced glutathione [extracellular space] ⇌ Reduced glutathione [cytosol] | several | - | - | -
FUMtr: Fumarate transport via diffusion (reversible) | Fumarate [extracellular space] ⇌ Fumarate [cytosol] | several | - | - | -
ESCULt | Esculin [extracellular space] → Esculin [cytosol] | several | - | - | -
D23APt | 2,3-diaminopropionate [extracellular space] → 2,3-diaminopropionate [cytosol] | several | - | - | -
PYDXNtr: Pyridoxine transport via diffusion | Pyridoxine [extracellular space] ⇌ Pyridoxine [cytosol] | several | - | - | -
ESCUTt | Esculetin [cytosol] → Esculetin [extracellular space] | several | - | - | -
AM2Et | 2-Aminoethylphosphonate [extracellular space] → 2-Aminoethylphosphonate [cytosol] | several | - | - | -
BTNTe: Release of biotin across the basolatral membrane | Biotin [extracellular space] → Biotin [cytosol] | several | - | bioY [CD630_29710] | -
PNTOte: Transport of (R)-Pantothenate | (R)-Pantothenate [extracellular space] ⇌ (R)-Pantothenate [cytosol] | several | - | - | -
CDPGt | Cyclic 2,3-bisphospho-D-glycerate [extracellular space] → Cyclic 2,3-bisphospho-D-glycerate [cytosol] | several | - | CD630_02440 | -
IBTOLt | Isobutanol [cytosol] → Isobutanol [extracellular space] | several | - | - | -
COBALTt5: Cobalt (Co+2) transport via diffusion (extracellular to cytoplasm) | Co2+ [extracellular space] → Co2+ [cytosol] | several | - | CD630_09020 or CD630_18310 or CD630_21220 or CD630_28320 or CD630_35200 | -
GLYCt: Glycerol transport via channel | Glycerol [cytosol] ⇌ Glycerol [extracellular space] | several | - | - | -
M2Bt | 2-Methylbutyric acid [cytosol] → 2-Methylbutyric acid [extracellular space] | several | - | - | -
ADtr: Acetamide transport, extracellular | Acetamide [cytosol] → Acetamide [extracellular space] | several | - | - | -
NACt: Nicotinic acid transport | Nicotinate [extracellular space] → Nicotinate [cytosol] | several | - | CD630_22560 | -
ETHAt: Ethanolamine transport via diffusion  extracellular | Ethanolamine [extracellular space] → Ethanolamine [cytosol] | several | - | eutH [CD630_19240] or CD630_07420 | -
A5PNt | 5-aminopentanoate [cytosol] → 5-aminopentanoate [extracellular space] | several | - | - | -
DTBTt | Dethiobiotin [extracellular space] → Dethiobiotin [cytosol] + H+ [cytosol] | several | - | - | -
THMtrbc: Thiamine transprot (passive - red blood cell) | Thiamin [extracellular space] ⇌ Thiamin [cytosol] | several | - | - | -
4ABZt: 4 Aminobenzoate mitochondrial transport via diffusion | 4-Aminobenzoate [extracellular space] → 4-Aminobenzoate [cytosol] | several | - | - | -
M4POt | 4-methylphenol [cytosol] → 4-methylphenol [extracellular space] | several | - | - | -
PIt: Inorganic phosphate exchange, diffusion | Phosphate [cytosol] ⇌ Phosphate [extracellular space] | several | - | - | -
ICAPt | Isocaproate [cytosol] → Isocaproate [extracellular space] | several | - | - | -
NH4t: Ammonia reversible transport | Ammonium [extracellular space] ⇌ Ammonium [cytosol] | several | - | - | -
NCAMUP: Nicotinamide acid uptake | Nicotinamide [extracellular space] → Nicotinamide [cytosol] | several | - | - | -
TMAMt | Trimethylamine [extracellular space] ⇌ Trimethylamine [cytosol] | several | - | - | -
SUCCt: Succinate transport via diffusion | Succinate [extracellular space] ⇌ Succinate [cytosol] | several | - | - | -